# Difluprednate (JAN/USAN/INN)
KEGG drug D01266
Also called: Durezol (TN)

Properties:
- Formula: C27H34F2O7
- Exact mass: 508.2273
- Mol weight: 508.55

Efficacy:
- Anti-inflammatory, Glucocorticoid receptor agonist

Targets:
- NR3C1 (GR)

Pathways of the targets:
- Neuroactive ligand-receptor interaction (hsa04080)

Class:
- Anti-inflammatory
- DG01955  Corticosteroid
- DG02068  Glucocorticoid
- Dermatological agent
- DG03243  Atopic dermatitis agent

Classification:
- Anatomical Therapeutic Chemical (ATC) classification > D DERMATOLOGICALS > D07 CORTICOSTEROIDS, DERMATOLOGICAL PREPARATIONS > D07A CORTICOSTEROIDS, PLAIN > D07AC Corticosteroids, potent (group III) > D07AC19 Difluprednate
- Anatomical Therapeutic Chemical (ATC) classification > S SENSORY ORGANS > S01 OPHTHALMOLOGICALS > S01B ANTIINFLAMMATORY AGENTS > S01BA Corticosteroids, plain > S01BA16 Difluprednate
- USP drug classification > Ophthalmic Agents > Ophthalmic Anti-inflammatories > Glucocorticoids, Ophthalmic > Difluprednate
- Therapeutic category of drugs in Japan > 2  Agents affecting individual organs > 26  Epidermides > 264  Analgesics, anti-itchings, astringents, anti-inflammatory agents > 2646  Adrenocorticotropic hormones
- Drug groups > Anti-inflammatory > DG01955  Corticosteroid > DG02068  Glucocorticoid
- Drug groups > Dermatological agent > DG03243  Atopic dermatitis agent
- Drug classes > Anti-inflammatory > DG01955  Corticosteroid
- Drug classes > Dermatological agent > DG03243  Atopic dermatitis agent
- Target-based classification of drugs > Nuclear receptors > Estrogen like receptors > 3-Ketosteroid receptor > NR3C1 (GR)
- New drug approvals in the USA [br08319.html] > New molecular entities and new therapeutic biological products
- New drug approvals in the USA, Europe and Japan [br08328.html] > Approval dates by FDA, EMA and PMDA
- Topical steroids potency [br08317.html] > Classification in Japan

Comment:
- Same as: C12695
- Therapeutic category: 2646
- ATC code: D07AC19 S01BA16
- Product: D01266<JP/US>

Cross-references:
- CAS: 23674-86-4
- PubChem: 7848329
- ChEBI: 31485
- LigandBox: D01266
- J-GLOBAL: J15.820H
